Type: chemical
Organism: Homo sapiens

Targets:
[this chemical] down-regulates EGFR by chemical inhibition. Other, PMID 22722787
[this chemical] down-regulates ERBB2 by chemical inhibition. Other, PMID 22722787

Regulator: XL-647
Identifier: CID:10458325